3-(6-methoxypyridin-3-yl)-3-(2-oxo-3-(3-(5,6,7,8-tetrahydro(1,8)naphthyridin-2-yl)propyl)imidazolidin-1-yl)propionic acid
Homo sapiens, Comparative Toxicogenomics Database, MeSH C478626

Interactions in context:
- 3-(6-methoxypyridin-3-yl)-3-(2-oxo-3-(3-(5,6,7,8-tetrahydro(1,8)naphthyridin-2-yl)propyl)imidazolidin-1-yl)propionic acid binds to [ITGA5 protein binds to ITGB3 protein] (PMID 14561098)
